# Myb-like DNA-binding protein REB1
KEGG ortholog K09424
Symbol: REB1

Functional classification:
KEGG Orthology (KO) > Brite Hierarchies > Protein families: genetic information processing > Transcription factors
Transcription factors > Eukaryotic type > Helix-turn-helix > Tryptophan clusters Myb, Myb-like factors

Genes in model organisms:
Saccharomyces cerevisiae (budding yeast): REB1, NSI1
Schizosaccharomyces pombe (fission yeast): reb1

References:
Fourel G et al. An activation-independent role of transcription factors in insulator function. EMBO Rep 2:124-32 (2001) doi:10.1093/embo-reports/kve024
Mohanty BK and Bastia D. Binding of the replication terminator protein Fob1p to the Ter sites of yeast causes polar fork arrest. J Biol Chem 279:1932-41 (2004) doi:10.1074/jbc.M309078200
